Reaction: quercetin [side 1] = quercetin [side 2]
Mass and charge balanced. Transport between compartments.

The same reaction in each source database:
- ModelSEED: Quercetin [inside] = Quercetin [outside]

Names: TR_met165_c_x

Source identifiers: ModelSEED rxn32919
MetaNetX MNXR180232
